Regulon: T-box(Asp) regulon
Species: Pediococcus pentosaceus ATCC 25745
Database: RegPrecise 3
Biological process: Amino acid metabolism
Effector: Asp-tRNA
Regulator family: RF00230
Regulog: T-box(Asp) - Lactobacillaceae
Regulator type: RNA regulatory element
Size: 2 genes in 1 operons
Method: comparative genomics reconstruction; positions are relative to the first gene's start codon

Regulated operons:
Operon hisS-aspS
  Element: ATATAAATCGATGAA... at -223 (score 84.8)
  hisS (PEPE_1116): Histidyl-tRNA synthetase (EC 6.1.1.21)
  aspS (PEPE_1115): Aspartyl-tRNA synthetase (EC 6.1.1.12)
